A lipid-related gene of Macaca mulatta (LIPID MAPS Proteome Database).

Together, these records describe CEL, carboxyl ester lipase (bile salt-stimulated lipase) (Macaca mulatta).